Organism: Homo sapiens
Source: CORUM
Cell line: testis
Purification: affinity chromatography technology
Reference: PMID 16407260

Subunits (2):
- PSMC3IP (PSMC3 interacting protein): Homologous-pairing protein 2 homolog
- MND1 (meiotic nuclear divisions 1): Meiotic nuclear division protein 1 homolog

Complex: TBPIP/HOP2-MND1 complex
The complex ensures proper pairing between homologous chromosomes.
Functions: nuclear division; DNA binding; protein binding; nucleus; chromosome segregation; reciprocal meiotic recombination; meiotic cell cycle
